EC 1.14.11.31: thebaine 6-O-demethylase (BRENDA)
Reaction: thebaine + 2-oxoglutarate + O2 = neopinone + formaldehyde + succinate + CO2
Class: Oxidoreductases > Acting on paired donors, with incorporation or reduction of molecular oxygen > With 2-oxoglutarate as one donor, and incorporation of one atom of oxygen into each donor
Synonyms: Diox1, T6ODM
BRENDA pathways: morphine biosynthesis
KEGG pathways: Biosynthesis of secondary metabolites; Isoquinoline alkaloid biosynthesis
MetaCyc pathways: morphine biosynthesis

Protein:
- Papaver orientale, Papaver somniferum [Hashemi 2016, Pandey 2016]
- cv. Bea's Choice; Papaver somniferum [Farrow 2013]
- high-morphine varieties (i.e. L, 11 and 40) and a mutant variety (i.e. T) that accumulates high levels of thebaine and oripavine, but lacks morphine and codeine; Papaver somniferum [Hagel 2010]
- T6ODM (D4N500); Papaver somniferum [Singh 2021, Kachhap 2020, Kluza 2018]

Reaction and mechanism:
- thebaine + 2-oxoglutarate + O2 = neopinone + formaldehyde + succinate + CO2 (spontaneous conversion of neopinione to codeinone); Papaver somniferum [Hagel 2010]

Natural substrates and products:
- oripavine + 2-oxoglutarate + O2 -> morphinane + formaldehyde + succinate + CO2; Papaver orientale [Hashemi 2016]
- oripavine + 2-oxoglutarate + O2 -> morphinone + formaldehyde + succinate + CO2; Papaver somniferum [Pandey 2016]
- oripavine + 2-oxoglutarate + O2 -> morphinone + formaldehyde + succinate + CO2 (a step of morphine biosynthesis); Papaver somniferum [Hagel 2010]
- thebaine + 2-oxoglutarate + O2 -> codeinone + formaldehyde + succinate + CO2; Papaver orientale [Hashemi 2016]
- thebaine + 2-oxoglutarate + O2 -> neopinone + formaldehyde + succinate + CO2; Papaver somniferum [Farrow 2013, Pandey 2016]
- thebaine + 2-oxoglutarate + O2 -> neopinone + formaldehyde + succinate + CO2 (a step of morphine biosynthesis; product: spontaneous conversion to codeinone); Papaver somniferum [Hagel 2010]

Substrates and products:
- no activity with (S)-reticuline, (S)-scoulerine, papaverine, (S)-corytuberine, pavine, salutaridine, noscapine, codeine; Papaver somniferum [Hagel 2010]
- when assayed with a wide range of benzylisoquinoline alkaloids, the enzyme shows efficient dealkylation activities, including regio- and substrate-specific O-demethylation and O,O-demethylenation, substrate specificity, overview. No or poor activity with (S)-reticuline, (S)-isocorydine, (S)-scoulerine, (R,S)-stylopine, berberine, O-demethylcryptopine, protopine, and codeine; Papaver somniferum [Farrow 2013]
- (R,S)-canadine + 2-oxoglutarate + O2 -> ? (a protoberberine, 32% of activity with oripavine); Papaver somniferum [Farrow 2013]
- (R,S)-tetrahydropalmatine + 2-oxoglutarate + O2 -> ? (a protoberberine, O-demethylation, below 1% of activity with oripavine); Papaver somniferum [Farrow 2013]
- (R,S)-tetrahydropapaverine + 2-oxoglutarate + O2 -> ? (a 1-benzylisoquinoline, O-demethylation, 2.1% of activity with oripavine); Papaver somniferum [Farrow 2013]
- allocryptopine + 2-oxoglutarate + O2 -> ? (a protopine, O-demethylation, 9.5% of activity with oripavine); Papaver somniferum [Farrow 2013]
- cryptopine + 2-oxoglutarate + O2 -> ? (a protopine, O-demethylation, below 1% of activity with oripavine); Papaver somniferum [Farrow 2013]
- oripavine + 2-oxoglutarate + O2 -> ? (a morphinan, best substrate); Papaver somniferum [Farrow 2013]
- oripavine + 2-oxoglutarate + O2 -> morphinone + formaldehyde + succinate + CO2 (alkyl hydroxylation proceeds through a radical mechanism involving an iron-oxo intermediate, followed by the elimination of formaldehyde); Papaver somniferum [Hagel 2010]
- papaverine + 2-oxoglutarate + O2 -> ? (a 1-benzylisoquinoline,O-demethylation, below 1% of activity with oripavine); Papaver somniferum [Farrow 2013]
- thebaine + 2-oxoglutarate + O2 -> neopinone + formaldehyde + succinate + CO2 (85% of the activity with oripavine. Alkyl hydroxylation proceeds through a radical mechanism involving an iron-oxo intermediate, followed by the elimination of formaldehyde; product: spontaneous conversion to codeinone); Papaver somniferum [Hagel 2010]
- thebaine + 2-oxoglutarate + O2 -> neopinone + formaldehyde + succinate + CO2 (a morphinan, 97.2% of activity with oripavine); Papaver somniferum [Farrow 2013]

Metals and ions:
- Fe2+ (required); Papaver somniferum [Hagel 2010, Farrow 2013]

Inhibitors (-):
- thebaine; Papaver somniferum [Hagel 2010]

Ki:
- 0.518 mM for thebaine (pH 7.4, 30°C); Papaver somniferum [Hagel 2010]

KM:
- 0.0154 mM for oripavine (pH 7.4, 30°C); Papaver somniferum [Hagel 2010]
- 0.0164 mM for 2-oxoglutarate (pH 7.4, 30°C); Papaver somniferum [Hagel 2010]
- 0.0203 mM for thebaine (pH 7.4, 30°C); Papaver somniferum [Hagel 2010]

kcat:
- 0.0081 s-1 for 2-oxoglutarate (pH 7.4, 30°C); Papaver somniferum [Hagel 2010]
- 0.017 s-1 for thebaine (pH 7.4, 30°C); Papaver somniferum [Hagel 2010]
- 0.0191 s-1 for oripavine (pH 7.4, 30°C); Papaver somniferum [Hagel 2010]

kcat/KM:
- 1243 mM-1 s-1 for oripavine (pH 7.4, 30°C); Papaver somniferum [Hagel 2010]
- 492.9 mM-1 s-1 for 2-oxoglutarate (pH 7.4, 30°C); Papaver somniferum [Hagel 2010]
- 837.1 mM-1 s-1 for thebaine (pH 7.4, 30°C); Papaver somniferum [Hagel 2010]

Function:
- evolution (the enzyme belongs to the 2-oxoglutarate/Fe(II)-dependent dioxygenase superfamily); Papaver somniferum [Farrow 2013]
- malfunction (virus-induced gene silencing of T6ODM in opium poppy efficiently blocks metabolism at thebaine); Papaver somniferum [Hagel 2010]
- metabolism (the enzyme-substrate complex of T6ODM has a 1:2 stoichiometry. The key residues responsible for substrate binding are Val128, Glu133, Met150 and Agr219 for the substrate in the distal position, and Asp144, Leu235 and Leu353 for the proximal substrate molecule. Tthe oxo ligand is bound trans to His295 and the enzyme catalyzes hydroxylation of the C6-bound methoxy group according to the established rebound mechanism. The final stage of the demethylation reaction includes deformylation and enol-keton tautomerization steps and is most likely catalyzed by water molecules and takes place in the solvent); Papaver somniferum [Kachhap 2020]
- metabolism (thebaine 6-O-demethylase catalyzes the antepenultimate step of morphine biosynthesis in opium poppy); Papaver somniferum [Farrow 2013]
- metabolism (thebaine binds at the two distinct sites of T6ODM and codeine-3-O-demethylase CODM, EC 1.14.11.31, which determines the precise regioselectivity at C6 and C3 positions of thebaine respectively. Thebaine binds in site II (characteristic due to the presence of Asp313) of T6ODM for C6 selectivity. It binds in site I (characteristic due to the presence of Asp143) of CODM for C3 selectivity. Thebaine forms stable ionic interaction with these aspartate residues via its positively charged tertiary amino group and is further stabilized by the hydrophobic interactions via its B ring. The binding of oxygen to the nonheme iron is followed by the Fe(IV)=O bond flip, yielding an octahedral intermediate. During the decarboxylation reaction process, the C-terminal lid in the enzyme changes from the closed conformation in the 5C coordinate Fe(IV)=O complex to an active open conformation in the 6C coordinate complex); Papaver somniferum [Singh 2021]
- physiological function (thebaine 6-O-demethylase catalyzes the antepenultimate step of morphine biosynthesis in opium poppy, but has also roles in the metabolism of protopine, benzo[c]phenanthridine, and rhoeadine alkaloids); Papaver somniferum [Farrow 2013]

Expression:
- up-regulated (endophyte SM3B (Marmoricola sp.) can enhance enzyme expression by 2.5fold); Papaver somniferum [Pandey 2016]
- up-regulated (enzyme expression is significantly up-regulated with methyl jasmonate and salicylic acid treatments at 48 h); Papaver orientale [Hashemi 2016]

Source tissue:
- hairy root; Papaver orientale [Hashemi 2016]

pH optimum:
- 7.4 (assay at); Papaver somniferum [Hagel 2010, Farrow 2013]

Temperature optimum:
- 30 °C (assay at); Papaver somniferum [Hagel 2010, Farrow 2013]

Crystal structure:
- structures of complexes with 2-oxoglutarate and succinate. Both metal and 2-oxoglutarate binding sites display similarity to other proteins from the 2-oxoglutarate/Fe(II)-dependent dioxygenases family. T6ODM is characterized by an exceptionally large substrate binding cavity, whose volume can partially explain its promiscuity; Papaver somniferum [Kluza 2018]

Cloning:
- His6-tagged protein is produced in Escherichia coli; Papaver somniferum [Hagel 2010]
- phylogenetic tree, T6ODM real time quantitative PCR expression analysis; Papaver somniferum [Farrow 2013]

Names used:
- Diox1; Papaver somniferum [Kluza 2018]
- T6ODM; Papaver somniferum, Papaver orientale [Hagel 2010, Farrow 2013, Hashemi 2016, Pandey 2016, Kluza 2018]

References:
[Hagel 2010] Hagel, J.M.; Facchini, P.J. Dioxygenases catalyze the O-demethylation steps of morphine biosynthesis in opium poppy. (2010), Nat. Chem. Biol., 6, 273-275.
[Farrow 2013] Farrow, S.C.; Facchini, P.J. Dioxygenases catalyze O-demethylation and O,O-demethylenation with widespread roles in benzylisoquinoline alkaloid metabolism in opium poppy (2013), J. Biol. Chem., 288, 28997-29012.
[Hashemi 2016] Hashemi, S.; Naghavi, M. Production and gene expression of morphinan alkaloids in hairy root culture of Papaver orientale L. using abiotic elicitors (2016), Plant Cell, 125, 31-41 .
[Pandey 2016] Pandey, S.S.; Singh, S.; Babu, C.S.; Shanker, K.; Srivastava, N.K.; Kalra, A. Endophytes of opium poppy differentially modulate host plant productivity and genes for the biosynthetic pathway of benzylisoquinoline alkaloids (2016), Planta, 243, 1097-1114 .
[Singh 2021] Singh, W.; Hui, C.; Li, C.; Huang, M. Thebaine is selectively demethylated by thebaine 6-O-demethylase and codeine-3-O-demethylase at distinct binding sites A computational study (2021), Inorg. Chem., 60, 10199-10214 .
[Kachhap 2020] Kachhap, S.; Wojdyla, Z.; Komorek, P.; Kluza, A.; Kurpiewska, K.; Jachimska, B.; Borowski, T. It takes two to tango - The case of thebaine 6-O-demethylase (2020), Int. J. Biol. Macromol., 163, 718-729 .
[Kluza 2018] Kluza, A.; Niedzialkowska, E.; Kurpiewska, K.; Wojdyla, Z.; Quesne, M.; Kot, E.; Porebski, P.J.; Borowski, T. Crystal structure of thebaine 6-O-demethylase from the morphine biosynthesis pathway (2018), J. Struct. Biol., 202, 229-235 .